ModelSEED model template for mycobacteria. Each reaction is followed by the functional roles that bring it into a model.

NADH + O2 + 3 H+ + Anthranilate <=> NAD + CO2 + NH3 + Catechol (rxn00594; conditional)
NADPH + O2 + 3 H+ + Anthranilate <=> NADP + CO2 + NH3 + Catechol (rxn00595; conditional)
NADPH + O2 + 2 H+ + Anthranilate <=> NADP + NH3 + 2,3-Dihydroxybenzoate (rxn00722; conditional)
H+ + 2,3-Dihydroxybenzoate <=> CO2 + Catechol (rxn00592; conditional)
ATP + CoA + Anthranilate <=> PPi + AMP + Anthranilyl-CoA (rxn00723; conditional)
2 NADH + O2 + 2 H+ + Anthranilyl-CoA <=> H2O + 2 NAD + 2-Amino-5-oxo-cyclohex-1-enecarboxy-CoA (rxn02808; conditional)
2 H2O + H+ + 2-Amino-5-oxo-cyclohex-1-enecarboxy-CoA <=> CoA + CO2 + NH3 + 1,4-Cyclohexanedione (rxn03835; gapfilling)
H2O + Benzoyl phosphate <=> Phosphate + H+ + Benzoate (rxn01034; conditional)
NADPH + O2 + H+ + Benzoate => H2O + NADP + 4-Hydroxybenzoate (rxn00959; conditional)
H+ + 4-Hydroxybenzoate <=> CO2 + Phenol (rxn00921; conditional)
NADPH + O2 + H+ + Phenol <=> H2O + NADP + Catechol (rxn00586; conditional)
H+ + Benzoylformate <=> CO2 + Benzaldehyde (rxn01294; conditional)
NADH + O2 + 2 H+ + ABEE <=> H2O + NAD + CO2 + p-Aminophenol (rxn01863; conditional)
NADPH + O2 + 2 H+ + ABEE <=> H2O + NADP + CO2 + p-Aminophenol (rxn01864; conditional)
H+ + 4-Hydroxybenzoylformate <=> CO2 + p-Hydroxybenzaldehyde (rxn01933; conditional)
H2O + 4-Nitrophenyl phosphate => Phosphate + PNP (rxn02166; conditional)
  requires: Alkaline phosphatase (EC 3.1.3.1)
NADH + O2 + H+ + PNP <=> H2O + NAD + 4-Nitrocatechol (rxn02165; conditional)
Pyrogallol <=> Phloroglucinol (rxn02992; conditional)
  requires: pyrogallol hydroxytransferase (EC 1.97.1.2)
2-Hydroxy-2-hydropyrone-4,6-dicarboxylate <=> 4-Carboxy-2-hydroxymuconate semialdehyde (rxn03097; conditional)
NAD + 2-Hydroxy-2-hydropyrone-4,6-dicarboxylate <=> NADH + H+ + 2-Pyrone-4,6-dicarboxylate (rxn02981; conditional)
  requires: 2-hydroxy-4-carboxymuconate semialdehyde hemiacetal dehydrogenase (EC 1.1.1.312)
H2O + 2-Pyrone-4,6-dicarboxylate <=> H+ + 4-Carboxy-2-hydroxyhexa-2,4-dienedioate (rxn02980; conditional)
O2 + 4-Sulfocatechol <=> 2 H+ + 3-Sulfomuconate (rxn03590; gapfilling)
H+ + 3-Sulfomuconate <=> 4-Sulfolactone (rxn03695; conditional)
H2O + 4-Sulfolactone <=> H+ + Sulfite + Maleylacetate (rxn03720; gapfilling)
NADP + Dihydrophloroglucinol <=> NADPH + Phloroglucinol (rxn03619; conditional)
o-Aminophenol <=> N-Hydroxyarylamine (rxn03684; conditional)
NADH + 2 H+ + Hydroxybenzoquinone <=> NAD + Hydroxyquinol (rxn03699; conditional)
  requires: 2-hydroxy-1,4-benzoquinone reductase (EC 1.6.5.7)
NADPH + H+ + Nitrobenzol <=> H2O + NADP + Nitrosobenzene (rxn03701; conditional)
NADPH + H+ + Nitrosobenzene <=> NADP + N-Hydroxyarylamine (rxn03700; conditional)
O2 + o-Aminophenol <=> 2-Aminomuconate semialdehyde (rxn03705; gapfilling)
H2O + DNTP <=> H+ + PNP + DETP (rxn03721; conditional)
NADPH + O2 + H+ + PNP <=> H2O + NADP + Nitrite + Chinone (rxn03571; conditional)
NADPH + H+ + Chinone <=> NADP + Quinol (rxn03558; conditional)
  requires: p-benzoquinone reductase (NADPH) (EC 1.6.5.6)
NADPH + O2 + H+ + Quinol <=> H2O + NADP + Hydroxyquinol (rxn04666; conditional)
H2O + Aminoparathion <=> H+ + p-Aminophenol + DETP (rxn03781; gapfilling)
H2O + DETP <=> H+ + H2S + Diethylphosphoric acid (rxn03782; gapfilling)
H2O + Paraoxon <=> H+ + PNP + Diethylphosphoric acid (rxn03837; conditional)
2 H2O + Cyanobenzene <=> NH3 + Benzoate (rxn03870; conditional)
ATP + CoA + Benzoate <=> PPi + AMP + Benzoyl-CoA (rxn01035; conditional)
  requires: benzoate---CoA ligase (EC 6.2.1.25)
H2O + Cyanobenzene <=> Benzamide (rxn03875; conditional)
H2O + Benzamide => NH3 + Benzoate (rxn03869; conditional)
  requires: Aliphatic amidase amiE (EC 3.5.1.4)
2 NADPH + 2 H+ + o-Nitrobenzoate <=> H2O + 2 NADP + o-Hydroxylaminobenzoate (rxn07541; conditional)
o-Hydroxylaminobenzoate <=> 3-Hydroxyanthranilate (rxn07544; conditional)
ATP + CoA + Cyclopropanecarboxylate <=> ADP + Phosphate + Cyclopropanecarboxyl-CoA (rxn07619; conditional)
H2O + Dihydrophloroglucinol <=> 3-Hydroxy-5-oxohexanoate (rxn07622; conditional)
Acetyl-CoA + 3-Hydroxy-5-oxohexanoate <=> Acetate + 3-Hydroxy-5-oxohexanoyl-CoA (rxn07623; conditional)
CoA + 3-Hydroxy-5-oxohexanoyl-CoA <=> Acetyl-CoA + (S)-3-Hydroxybutyryl-CoA (rxn07624; conditional)
(S)-3-Hydroxybutyryl-CoA <=> H2O + Crotonyl-CoA (rxn02167; conditional)
  requires: Enoyl-CoA hydratase (EC 4.2.1.17)
Cyclopropanecarboxyl-CoA <=> Crotonyl-CoA (rxn07620; conditional)
NADPH + O2 + H+ + Thiobenzamide <=> H2O + NADP + Thiobenzamide S-oxide (rxn07627; conditional)
NADPH + O2 + Thiobenzamide S-oxide <=> H2O + NADP + Thiobenzamide S,S-dioxide (rxn07628; conditional)
O2 + 2,2',3-Trihydroxy-3'-methoxy-5,5'-dicarboxybiphenyl => H+ + 4-[2-(5-Carboxy-2-hydroxy-3-methoxyphenyl)-2-oxoethylidene]-2-hydroxy-2-pentenedioate (rxn16136; gapfilling)
H2O + 4-[2-(5-Carboxy-2-hydroxy-3-methoxyphenyl)-2-oxoethylidene]-2-hydroxy-2-pentenedioate => H+ + 4-Methylene-2-oxoglutarate + 5-Carboxyvanillic acid (rxn16137; gapfilling)
2 NADH + 2 H+ + 3-Nitrophenol <=> H2O + 2 NAD + 3-Hydroxyaminophenol (rxn16148; gapfilling)
3-Hydroxyaminophenol <=> Aminohydroquinone (rxn04795; conditional)
H2O + H+ + Aminohydroquinone <=> NH3 + Hydroxyquinol (rxn16147; gapfilling)
ATP + CoA + 4-Hydroxybenzoate <=> PPi + AMP + 4-Hydroxybenzoyl-CoA (rxn00964; conditional)
2 NADPH + O2 + 2 H+ + Anthranilyl-CoA <=> H2O + 2 NADP + 2-Amino-5-oxo-cyclohex-1-enecarboxy-CoA (rxn02809; conditional)
NADP + 2-Hydroxy-2-hydropyrone-4,6-dicarboxylate <=> NADPH + H+ + 2-Pyrone-4,6-dicarboxylate (rxn02982; conditional)
  requires: 2-hydroxy-4-carboxymuconate semialdehyde hemiacetal dehydrogenase (EC 1.1.1.312)
4-Carboxy-2-hydroxy-6-methoxy-6-oxohexa-2,4-dienoate => Methanol + 2-Pyrone-4,6-dicarboxylate (rxn16134; gapfilling)
H2O + 4-Carboxy-2-hydroxy-6-methoxy-6-oxohexa-2,4-dienoate <=> H+ + Methanol + 4-Carboxy-2-hydroxyhexa-2,4-dienedioate (rxn16133; gapfilling)
H2O + CO2 + Phenylphosphate <=> Phosphate + H+ + 4-Hydroxybenzoate (rxn03882; conditional)
H2O + ATP + Phenol <=> Phosphate + AMP + 2 H+ + Phenylphosphate (rxn12009; conditional)
3-Hydroxyaminophenol => 4-Aminocatechol (rxn16144; gapfilling)
H2O + H+ + 4-Aminocatechol <=> NH3 + Hydroxyquinol (rxn16145; gapfilling)
H2O + 2-Pyrone-4,6-dicarboxylate <=> H+ + 4-Oxalomesaconate (rxn23791; gapfilling)

These steps belong to the pathway Aminobenzoate degradation.